# Vimseltinib
KEGG drug group DG03359

Members:
  D12238  Vimseltinib (USAN/INN)
  D13166  Vimseltinib dihydrate  <US>

Comment:
  ATC code: L01EX29
